Ligand: FLT3
Organism: Homo sapiens
Protein name: Receptor-type tyrosine-protein kinase FLT3

Receptors in cell-cell communication lists:
1. FLT3LG (Fms-related tyrosine kinase 3 ligand): listed by HPMR (via LIANA); most lists have ligand and receptor the other way round